spore germination protein PD
KEGG ortholog K06302
Symbol: gerPD

Functional classification:
  KEGG Orthology (KO) > Not Included in Pathway or Brite > Unclassified: signaling and cellular processes > Cell growth

Genes in model organisms:
  Bacillus subtilis subsp. subtilis 168: gerPD

References:
  Carr KA et al. Role of the gerP operon in germination and outgrowth of Bacillus anthracis spores. PLoS One 5:e9128 (2010) PMID:20161744
